Curated chemical-gene interactions, Comparative Toxicogenomics Database
Organism: Rattus norvegicus

Interactions in context:
- the compound binds to and results in increased activity of OPRM1 protein (PMID 8383026)

Compound: morphiceptin (MeSH C028889)
